Curated chemical-gene interactions, Comparative Toxicogenomics Database
Organism: Homo sapiens

Effects on cell and tissue processes:
- the compound results in increased cellular response to DNA damage stimulus, in HCT116 Cells (PMID 19591892)
- the compound results in increased cellular response to DNA damage stimulus, in Hep G2 Cells (PMID 19591892)
- the compound results in increased negative regulation of cell population proliferation, in HEK293 Cells (PMID 29555536)

Compound: 2-(thiocyanomethylthio)benzothiazole (MeSH C104310)
